EC 5.1.1.11: phenylalanine racemase (ATP-hydrolysing) (BRENDA)
Reaction: ATP + L-phenylalanine + H2O = AMP + diphosphate + D-phenylalanine
Class: Isomerases > Racemases and epimerases > Acting on amino acids and derivatives
Synonyms: Racemase, phenylalanine (adenosine triphosphate-hydrolyzing), Phenylalanine racemase, Phenylalanine racemase (adenosine triphosphate-hydrolyzing), Phenylalanine racemase (ATP-hydrolyzing), Gramicidin S synthetase I, GS I, PheATE, GrsA
BRENDA pathways: phenylalanine metabolism
KEGG pathways: Phenylalanine metabolism

Protein in Brevibacillus brevis: studied in [Adams 1972, Yamada 1968, Yamada 1969, Vater 1976, Nguyen Huu 1976, Kanda 1982, Vater 1982, Vater 1985, Schroeter-Kermani 1986, Schlunsen 1987, Matteo 1976, Takahashi 1971, Kanda 1989, Stein 1995, Vater 1989, Stachelhaus 2000, Luo 2001]; mutants defective in racemization [Hori 1994]; wild type and mutants lacking racemase activity [Kambe 1974]; wild type enzyme and gramicidin S non-producing and phenylalanine racemization-lacking mutant [Kanda 1981]; wild type enzyme and mutants lacking phenylalanine racemase, and mutants lacking phenylalaine racemase and gramicidin-S synthetase 2 [Saito 1982]; grsA (P0C062) [Zettler 2010]
Reaction and mechanism in Brevibacillus brevis: ATP + L-phenylalanine + H2O = AMP + diphosphate + D-phenylalanine (the amino group of Phe is essential for its binding to the aminoacyl adenylate reaction center. The carbonyl group is not at all or only weakly bound. The benzene ring of Phe which determines substrate recognition also seems to be of minor importance for substrate binding) [Yamada 1969]; ATP + L-phenylalanine + H2O = AMP + diphosphate + D-phenylalanine (the enzyme activates both L-Phe and D-Phe to form L-phenylalanyl adenylate and D-phenylalanyl adenylate bound to the enzyme, respectively, and then transfers the L-Phe and D-Phe moiety to the thiol group of the enzyme followed by conversion of its configuration, the D-isomer being the more favorable configuration) [Takahashi 1971]; ATP + L-phenylalanine + H2O = AMP + diphosphate + D-phenylalanine (phenylalanine racemase catalyzes the exchange between a proton in the medium and alpha-hydrogen of Phe. Probably a sulfhydryl group, on the enzyme functions as proton donor and acceptor during the reaction) [Kanda 1989]; ATP + L-phenylalanine + H2O = AMP + diphosphate + D-phenylalanine (racemizes Phe in the thioester-bound stage) [Stein 1995]
Natural substrates and products in Brevibacillus brevis: ATP + L-phenylalanine + H2O -> ? (phenylalanine racemase, the light component of gramicidin S synthetase, racemizes Phe and activates it to the aminoacyl adenylate and in a second step to the thioester) [Nguyen Huu 1976]; ATP + L-phenylalanine + H2O -> ? (phenylalanine racemase, i.e. gramicidin-S synthetase 1, activates and transfers D-Phe to the heavy enzyme, gramicidin S-synthetase 2, which activates the other constituent amino acids on the thioester template) [Kanda 1982]; ATP + L-phenylalanine + H2O -> AMP + diphosphate + D-phenylalanine (the three-domain initiation module PheATE of gramicidin S synthetase catalyzes the activation, thiolation and epimerization of L-phenylalanine, the first amino acid incorporated into the decapeptide antibiotic gramicidin S) [Luo 2001]
Substrates and products in Brevibacillus brevis: ATP + L-Phe + H2O -> AMP + diphosphate + D-Phe [Adams 1972, Yamada 1969, Vater 1976, Hori 1994, Nguyen Huu 1976, Kanda 1982, Vater 1982, Vater 1985, Schroeter-Kermani 1986, Schlunsen 1987, Kambe 1974, Kanda 1981, Saito 1982, Matteo 1976, Takahashi 1971, Kanda 1989, Stein 1995, Vater 1989, Zettler 2010]; ATP + L-Phe + H2O -> AMP + diphosphate + D-Phe (equilibrium ratio of L-Phe to D-Phe is 3:7) [Yamada 1968]; the enzyme catalyzes Phe racemization and activation. Catalyzes ATP-AMP exchange reaction, L-Phe dependent ATP-AMP exchange reaction [Yamada 1969]; ATP + 4-fluoro-DL-Phe + H2O -> ? [Vater 1976]; ATP + L-Tyr + H2O -> AMP + diphosphate + D-Tyr [Vater 1976]; ATP + p-fluoro-L-Phe + H2O -> AMP + diphosphate + p-fluoro-D-Phe [Vater 1976]; ATP + L-phenylalanine + H2O -> AMP + diphosphate + D-phenylalanine (there are three activated intermediates: L-phenylalanyl-adenosine-5'-monophosphate diester, L-Phe-S-4'-phosphopantetheine and D-Phe-S-4'-phosphopantetheine-acyl enzyme) [Luo 2001]
Cofactors in Brevibacillus brevis: 4'-phosphopantetheine (a 4'-phosphopantetheine carrier is found to be attached to the active site Ser of the consensus motif LGGDSI forming the thiolation site of Phe) [Stein 1995]
Metals and ions in Brevibacillus brevis: Mg2+ (Mn2+ or Mg2+ required, up to 0.5 mM. Inhibitory at higher concentrations) [Yamada 1968]; Mn2+ (Mn2+ or Mg2+ required, up to 0.5 mM) [Yamada 1968]
Activators (+) in Brevibacillus brevis: 2-mercaptoethanol (stimulates 2-2.5fold at 0.05 M) [Yamada 1968]; diphosphate (absolute requirement. Optimal concentration: 0.2-2 mM) [Yamada 1968]; dithiothreitol (stimulates 2-2.5fold at 0.05 M. Inhibition at higher concentrations) [Yamada 1968]; dithiothreitol (the velocity of the D-Phe formation from the L-isomer is markedly affected by the concentration of DTT, whereas that of L-Phe formation from the D-isomer is less affected) [Yamada 1969]
Inhibitors (-) in Brevibacillus brevis: cyanide [Adams 1972]; hydroxylamine [Adams 1972]; isoniazid [Adams 1972]; 1-Phenylethylamine [Vater 1976]; Hydrocinnamic acid [Vater 1976]; L-1-Bromo-3-amino-4-phenyl-butan-2-one (irreversible) [Nguyen Huu 1976]; L-1-Chloro-3-amino-4-phenyl-butan-2-one (irreversible) [Nguyen Huu 1976]; Phenylglyoxal (inhibition of Phe activation. Both ATP and Phe prevent the inactivation. ATP is competitive with phenylglyoxal, whereas Phe is not. A single arginine residue of GS 1 is essential for Phe activation in binding the phosphate moiety of ATP) [Kanda 1982]; cystamine (Mg2+ alone or in combination with the substrates ATP and Phe causes significant protection. Cystamine-inactivated enzyme can be reactivated by treatment with dithioerythritol or other sulfhydryl compounds. 0.5 M cystamine causes 90%, 40% and 30% loss in activity if preincubated at 37°C, 20°C, or 0°C for 20 min) [Schroeter-Kermani 1986]; cysteamine [Schroeter-Kermani 1986]; DL-cystine [Schroeter-Kermani 1986]; N,N'-Diacetylcystamine [Schroeter-Kermani 1986]; 5,5'-dithiobis(2-nitrobenzoate) (presence of ATP, MgCl2, and dithiothreitol prevent rapid sulfhydryl modification. With the enzyme of a gramicidin S non-producing and phenylalanine racemization-lacking mutant the substrate protection against rapid sulfhydryl modification is not detected) [Kanda 1981]
KM in Brevibacillus brevis: 0.02 mM for L-Phe [Yamada 1969]; 0.15 mM for ATP [Yamada 1969]; 0.06 mM for L-Phe [Vater 1976]; 0.13 mM for D-Phe [Vater 1976]; 1.4 mM for 4-fluoro-DL-Phe [Vater 1976]; 2.1 mM for L-Tyr [Vater 1976]; temperature dependence of Km-values [Vater 1985]; 0.0062 mM for L-Phe [Zettler 2010]; 0.0166 mM for L-Phe (mutant A-PCP(delta-4Cys)) [Zettler 2010]
kcat in Brevibacillus brevis: 0.25 s-1 for L-Phe (mutant A-PCP(delta-4Cys)) [Zettler 2010]; 0.38 s-1 for L-Phe [Zettler 2010]
Specific activity in Brevibacillus brevis: 0.019 µmol/min/mg [Vater 1985]
Variants in Brevibacillus brevis: D767S (mutant enzyme is impaired in approach to D-Phe/L-Phe-S-4'phosphopantetheine equilibrium only for D-Phe to L-Phe direction) [Stachelhaus 2000]; E892A (mutant enzyme is dramatically impaired in approach to D-Phe/L-Phe-S-4'phosphopantetheine equilibrium from either D-Phe or L-Phe) [Stachelhaus 2000]; E892A (only slightly active with L-Phe, unimpaired reaction with D-Phe) [Stachelhaus 2000]; H753A (only slightly active with L-Phe, unimpaired reaction with D-Phe) [Stachelhaus 2000]; R896A (mutant enzyme is dramatically impaired in approach to D-Phe/L-Phe-S-4'phosphopantetheine equilibrium from either D-Phe or L-Phe) [Stachelhaus 2000]; C331A (minor changes in activity or specificity) [Zettler 2010]; C331L (activity of GrsA is decreased to 26%) [Zettler 2010]; C376S (no changes in activity) [Zettler 2010]; C473A (no changes in activity) [Zettler 2010]; C60F (no changes in activity) [Zettler 2010]; C60F/C331A/C376S/C473A (named A-PCP(delta-4Cys), Km for L-Phe is increased by 2fold, while the kcat is reduced by 1.5fold) [Zettler 2010]
Subunits in Brevibacillus brevis: x * 95000, SDS-PAGE [Yamada 1969]; x * 100000, SDS-PAGE [Saito 1982]; monomer (1 * 118000, SDS-PAGE) [Vater 1989]
Molecular weight in Brevibacillus brevis: 100000 Da (sucrose density gradient centrifugation) [Adams 1972, Yamada 1969]; 95000 Da (x * 95000, SDS-PAGE) [Yamada 1969]; 100000 Da (x * 100000, SDS-PAGE) [Saito 1982]; 118000 Da (1 * 118000, SDS-PAGE) [Vater 1989]; 132000 Da (gel filtration) [Vater 1989]; 73900 Da (holo-A-PCP-form (GrsA plus peptidyl carrier protein domain), gel-filtration) [Zettler 2010]; 74200 Da (apo-A-PCP-form (GrsA plus peptidyl carrier protein domain), gel-filtration) [Zettler 2010]
pH optimum in Brevibacillus brevis: 8.2-8.5 [Yamada 1968]; 7.8 (formation of L-isomer from D-Phe) [Yamada 1969]; 8.2-8.5 (formation of D-isomer from L-Phe) [Yamada 1969]
pH range in Brevibacillus brevis: 7.2-8.6 (7.2: about 25% of maximal activity, 8.6: about 85% of maximal activity) [Yamada 1968]; the velocity of the D-Phe formation from the L-isomer is markedly affected by the concentration of DTT, whereas that of L-Phe formation from the D-isomer is less affected [Yamada 1969]
Temperature optimum in Brevibacillus brevis: 37 °C [Yamada 1969]
Cloning in Brevibacillus brevis: mutant genes of gramicidin-S synthetase 1 defective in Phe racemization have the same sequence as the wild type gene. These mutant strains also produce defective gramicidin S synthetase 2, lacking 4'-phosphopantetheine, a prosthetic group of this enzyme. The participation of this group in phenylalanine racemization is suggested [Hori 1994]; expression in Escherichia coli as a C-terminal His tag fusion [Stachelhaus 2000]; overexpressed as a C-terminal His6-tag protein in Escherichia coli BL21 (DE3) [Zettler 2010]
Purification in Brevibacillus brevis: specific adsorbents, spacer/ligand compounds [Schlunsen 1987]
Application in Brevibacillus brevis: synthesis (production of phenylalanine racemase in continuous culture) [Matteo 1976]
Names used in Brevibacillus brevis: PheATE [Stachelhaus 2000]; Gramicidin S synthetase I [Zettler 2010]; GrsA [Zettler 2010]

References:
[Adams 1972] Adams, E. Amino acid racemases and epimerases (1972), The Enzymes, 3rd Ed. (Boyer, P. D. , ed. ), 6, 479-507.
[Yamada 1968] Yamada, M.; Kurahashi, K. Adenosine triphosphate and pyrophosphate dependent phenylalanine racemase of Bacillus brevis Nagano (1968), J. Biochem., 63, 59-69.
[Yamada 1969] Yamada, M.; Kurahashi, K. Further purification and properties of adenosine triphosphate-dependent phenylalanine racemase of Bacillus brevis NAGANO (1969), J. Biochem., 66, 529-540.
[Vater 1976] Vater, J.; Kleinkauf, H. Gramicidin S synthetase. A further characterization of phenylalanine racemase, the light enzyme of gramicidin S-synthetase (1976), Biochim. Biophys. Acta, 429, 1062-1072.
[Hori 1994] Hori, K.; Saito, F.; Tokita, K.; Kurotsu, T.; Kanda, M.; Saito, Y. Mutant genes of gramicidin S synthetase 1 defective in phenylalanine racemization have the same sequence as the wild gene (1994), J. Biochem., 116, 1202-1204.
[Nguyen Huu 1976] Nguyen Huu, M.C.; von Dungen, A.; Kleinkauf, H. Irreversible inhibition of the light enzyme of gramicidin S synthetase by halogenomethylketones of phenylalanine (1976), FEBS Lett., 67, 75-79.
[Kanda 1982] Kanda, M.; Hori, K.; Kurotsu, T.; Yamada, Y.; Miura, S.; Saito, Y. Essential arginine residue in gramicidin S synthetase I of Bacillus brevis (1982), J. Biochem., 91, 939-943.
[Vater 1982] Vater, J.; Mallow, N.; Gerhardt, S.; Kleinkauf, H. The temperature dependence of the partial processes involved in the biosynthesis of gramicidin S (1982), Pept. Antibiot., 1982, 219-230.
[Vater 1985] Vater, J.; Mallow, N.; Gerhardt, S.; Gadow, A.; Kleinkauf, H. Gramicidin S synthetase. Temperature dependence and thermodynamic parameters of substrate amino acid activation reactions (1985), Biochemistry, 24, 2022-2027.
[Schroeter-Kermani 1986] Schroeter-Kermani, C.; von Döhren, H.; Kleinkauf, H. Active thiol-directed binding and adsorption of gramicidin S-synthetase I to disulfide-containing matrices (1986), Biochim. Biophys. Acta, 883, 345-352.
[Schlunsen 1987] Schlunsen, J.; Manecke, G. Spezifische Adsorbentien fur das Peptidantibiotika synthetisierende Enzymsystem Gramicidin S Synthetase, 1. Darstellung niedermolekularer Spacer-Ligand-Verbindungen (1987), Makromol. Chem., 188, 3005-3016.
[Kambe 1974] Kambe, M.; Imae, Y.; Kurahashi, K. Biochemical studies on gramicidin S non-producing mutants of Bacillus brevis ATCC 9999 (1974), J. Biochem., 75, 481-493.
[Kanda 1981] Kanda, M.; Hori, K.; Kurotsu, T.; Miura, S.; Yamada, Y.; Saito, Y. Sulfhydryl groups related to the catalytic activity of gramicidin S synthetase 1 of Bacillus brevis (1981), J. Biochem., 90, 765-771.
[Saito 1982] Saito, Y. Some characteristics of gramicidin S-synthetase obtained from mutants of Bacillus brevis which could not form D-phenylalanyl-L-prolyl diketo-piperazine (1982), Pept. Antibiot., 1982, 195-207.
[Matteo 1976] Matteo, C.C.; Cooney, C.L.; Demain, A.L. Production of gramicidin S synthetases by Bacillus brevis in continuous culture (1976), J. Gen. Microbiol., 96, 415-422.
[Takahashi 1971] Takahashi, H.; Sato, E.; Kurahashi, K. Racemization of phenylalanine by adenosine triphosphate-dependent phenylalanine racemase of Bacillus brevis Nagano (1971), J. Biochem., 69, 973-976.
[Kanda 1989] Kanda, M.; Hori, K.; Kurotsu, T.; Miura, S.; Saito, Y. Reaction mechanism of gramicidin S synthetase 1, phenylalanine racemase, of Bacillus brevis (1989), J. Biochem., 105, 653-659.
[Stein 1995] Stein, T.; Kluge, B.; Vater, J.; Franke, P.; Otto, A.; Wittmann-Liebold, B. Gramicidin S synthetase 1 (phenylalanine racemase), a prototype of amino acid racemase containing the cofactor 4'-phosphopantetheine (1995), Biochemistry, 34, 4633-4642.
[Vater 1989] Vater, J.; Schlumbohm, W.; Salnikow, J.; Irrgang, K.D.; Miklus, M.; Choli, T.; Kleinkauf, H. Proteinchemical and kinetic features of gramicidin S synthetase (1989), Biol. Chem. Hoppe-Seyler, 370, 1013-1018.
[Stachelhaus 2000] Stachelhaus, T.; Walsh, C.T. Mutational analysis of the epimerization domain in the initiation module PheATE of gramicidin S synthetase (2000), Biochemistry, 39, 5775-5787.
[Luo 2001] Luo, L.; Walsh, C.T. Kinetic analysis of three activated phenylalanyl intermediates generated by the initiation module PheATE of gramicidin S synthetase (2001), Biochemistry, 40, 5329-5337.
[Zettler 2010] Zettler, J.; Mootz, H.D. Biochemical evidence for conformational changes in the cross-talk between adenylation and peptidyl-carrier protein domains of nonribosomal peptide synthetases (2010), FEBS J., 277, 1159-1171.